Interleukin-17-like receptor complex
Organism: Caenorhabditis elegans
Complex Portal accession: CPX-3401
Also called: ilcr-1-ilcr-2 receptor complex

Interleukin-17 (IL-17) related receptor complex, which upon activation acts as a modulator of neuronal activity. Binding of the ligand ilc-17.1 (Q22687) to the receptor complex triggers a signalling cascade that increases neuronal activity in RGM interneurons in response to input from oxygen-sensing neurons, and leads to increased animal movement and aggregation behaviour. Actl-1 (Q18008) may function as an adaptor for the complex to allow for further downstream signalling.

Gene Ontology: interleukin-17 receptor activity (GO:0030368); interleukin-17-mediated signaling pathway (GO:0097400); plasma membrane protein complex (GO:0098797); sensory processing (GO:0050893)

Components:
1. ilcr-2 (Interleukin cytokine receptor-related protein 2, UniProt Q10128)
2. ilcr-1 (Interleukin cytokine receptor-related protein 1, UniProt Q9NA64)

Evidence: physical interaction evidence used in manual assertion (ECO:0000353); intact:EBI-16878241
References: PMID 28099418